Automatic matches of the figure's words to Homo sapiens gene names (unchecked): IL1R1, TNFRSF11A, TNFRSF13C, CD40, IKBKG, IKBKB, CHUK, RELB, RELA, SYT1, GORASP1, WNK1, ARHGEF7, ASCC1, H3P40, FKBP4, GTF2H4, NFKB2, PMPCB, PSIP1, H3P42, NFKB1, CXCL10, CXCL11, CXCL12, CXCL13, CXCL14, CXCL9, PF4, CXCL1, CXCL2, CXCL3, CXCL5, CXCL6, CXCL8, PPBP

Caption: The canonical and non-canonical NF-κB signaling pathway. The canonical pathway is induced by TLRs, TNFRs, and IL-1R. Activation of this cascade leads to the phosphorylation and degradation of inhibitory protein IκB. NF-κB is activated by release from the IκB-containing complex, then translocating into nucleus. The non-canonical pathway is dependent on the activation of NF-κB2 (p100)/ RelB complex by BAFFR, CD40, and RANK. This cascade induces phosphorylation of NIK, which subsequently phosphorylates IKKα. Then p52-RelB heterodimer is activated and translocate to the nucleus. The activation of NF-κB signaling regulates various cellular processes through targeting the expression of cytokines, chemokines and other genes.
Paper: The NF-κB Signaling Pathway, the Microbiota, and Gastrointestinal Tumorigenesis: Recent Advances. Chao Peng, et al. Front Immunol. 2020;11:1387. PMC7338561, F1
Pathway figure: Canonical and non-canonical NFKB signaling pathway
